Amy1: innate immunity interactions
Curated in InnateDB. Organism: Mus musculus.

- Complex of 291 interactors (physical association; G3bp1 rna, Mug1 rna, Sepsecs rna, Kif24 rna, Rtn3 rna, Tmem210 rna, Bpifb5 rna, Bcas1 rna, Mamld1 rna, 4933411K16Rik rna, Mfge8 rna, Tead3 rna, Cope rna, P4htm rna, Dnttip1 rna, Rab11fip2 rna, Dnajc10 rna, Src rna, Fbxo28 rna, Fstl4 rna, Mrpl15 rna, Zc3h10 rna, Mob3b rna, Mt4 rna, Bdkrb1 rna, Hmox1 rna, 6030452D12Rik rna, Ubr3 rna, Ikbke rna, Ctnna1 rna, Dcaf7 rna, Kndc1 rna, Camk1g rna, Dcaf5 rna, Hira rna, Ranbp2 rna, Kpnb1 rna, Mink1 rna, BC025446 rna, 1700019G17Rik rna, Ddx17 rna, Taar9 rna, Pgf rna, Mapk8ip2 rna, Rps2 rna, Slc25a4 rna, Chid1 rna, Slc25a1 rna, Pycrl rna, Tmprss3 rna, Gm6460 rna, Draxin rna, Tnxb rna, Fus rna, Rangap1 rna, Stk17b rna, Gtpbp6 rna, Fgfr4 rna, Miox rna, 2310061C15Rik rna, Tnrc6c rna, Nlrc5 rna, Epn1 rna, Dlst rna, Neu1 rna, Asb13 rna, Rere rna, Luc7l2 rna, Srsf1 rna, Ccnc rna, Ebf4 rna, Chd4 rna, Mknk2 rna, Hadh rna, Scarf2 rna, 2310036O22Rik rna, Acsf2 rna, Cxcr4 rna, Ddi2 rna, Mtch2 rna, Zfp692 rna, Ifngr2 rna, March6 rna, Rundc3a rna, Snhg3 rna, Kpna2 rna, Sox15 rna, BC005537 rna, Hdac10 rna, Pcsk7 rna, Npm3 rna, Pfkl rna, Gabarap rna, Serpina10 rna, Ddx51 rna, Sdk2 rna, Csnk1g2 rna, Pi4ka rna, Rnf115 rna, Sumo3 rna, Gnpat rna, Masp2 rna, Tbrg4 rna, Vamp2 rna, Sdf2l1 rna, Alg9 rna, Cth rna, Parvg rna, Tssk5 rna, Sh3rf1 rna, Zranb2 rna, Sec24c rna, Recql5 rna, Psmd6 rna, Parl rna, Rsl24d1 rna, Rnf5 rna, Mdn1 rna, Rab4b rna, Rexo1 rna, Thumpd3 rna, Atp13a2 rna, Pou2af1 rna, Timm23 rna, Chd3 rna, Tmbim6 rna, Ifrd2 rna, Srsf5 rna, Gnas rna, Smg5 rna, Hnrnpab rna, Mal rna, Pex19 rna, Srpr rna, Rnf4 rna, Olfr1163 rna, Traf2 rna, Bap1 rna, Aspa rna, Shisa5 rna, Acaca rna, Ddx50 rna, Olfr684 rna, Rbx1 rna, Coq6 rna, Dtnb rna, Eif4g1 rna, Morc2a rna, Opn5 rna, Anapc2 rna, Lrrc33 rna, Rabggtb rna, Pdia6 rna, Tcf3 rna, Glt8d1 rna, Wdr61 rna, Inhbb rna, Adnp2 rna, Ilf3 rna, Ubp1 rna, Ranbp3 rna, R3hdm1 rna, Mcm7 rna, Xrn2 rna, Hiat1 rna, Mcm4 rna, Pa2g4 rna, P2rx4 rna, Dand5 rna, Slc29a1 rna, Elovl1 rna, Ccna2 rna, Rbm38 rna, Dtymk rna, Appbp2 rna, ORF61 rna, Mef2d rna, Mkrn1 rna, Tkt rna, Ddx49 rna, Dgkz rna, Amy1 rna, Nat10 rna, Ankzf1 rna, Cabin1 rna, Ptp4a2 rna, Lactb2 rna, Pml rna, Imp3 rna, Polr2d rna, Bst2 rna, Emd rna, 2010204K13Rik rna, D4Wsu53e rna, Lrrc71 rna, Rcl1 rna, Arhgap23 rna, Ahcy rna, Bhlhe40 rna, Cyb5r1 rna, Bag3 rna, Ivns1abp rna, Lphn1 rna, Ak2 rna, Spcs3 rna, Tug1 rna, Nedd8 rna, B4galt1 rna, Pitpnm2 rna, 2410001C21Rik rna, Actc1 rna, Rasal1 rna, Rnf123 rna, TDPOZ1 rna, 1300001I01Rik rna, Xrcc6bp1 rna, Rer1 rna, Cyb5b rna, Pcnp rna, Stmn1 rna, Nup62 rna, Gna11 rna, Ncapd2 rna, Dpp7 rna, Vipas39 rna, Arfgap1 rna, Cd72 rna, Mll2 rna, Klhdc2 rna, Mll3 rna, Rmnd1 rna, 2810008D09Rik rna, Wdr77 rna, Slc35c2 rna, Tlk2 rna, Pdcd6 rna, Irf3 rna, Rgl2 rna, Rrnad1 rna, Clk1 rna, BC005624 rna, Zcchc17 rna, Fermt3 rna, Dync1li1 rna, Ing4 rna, Ace rna, Mettl22 rna, Tef rna, Dnaja3 rna, Pafah1b3 rna, Pdcd11 rna, Atp2a1 rna, Sall1 rna, Ctsa rna, Atg4d rna, Rbm6 rna, Slc25a12 rna, Psmb7 rna, Dctn2 rna, Ino80 rna, Chtop rna, Fbxl3 rna, Bmi1 rna, Csnk1d rna, Arl1 rna, Clcn4-2 rna, Tuba3a rna, Oxct1 rna, Trim25 rna, Tbc1d23 rna, Pnp rna, Mbtd1 rna, Trim11 rna, Akt3 rna, Kif1c rna, Prpsap1 rna, Smap2 rna, Larp1 rna, Olfr456 rna, Supt4h1 rna, Spata2 rna, Uhrf1bp1l rna, Sae1 rna). rna immunoprecipitation, B cell, spleen, PMID 23553835